Organism: Burkholderia ambifaria (strain ATCC BAA-244 / DSM 16087 / CCUG 44356 / LMG 19182 / AMMD) (Burkholderia cepacia (strain AMMD))

Member: tRNA (guanine-N(7)-)-methyltransferase, gene trmB (Bamb_0795), UniProt Q0BHL9, EC 2.1.1.33
  guanosine(46) in tRNA + S-adenosyl-L-methionine = N(7)-methylguanosine(46) in tRNA + S-adenosyl-L-homocysteine [RHEA:42708]
  Function: Catalyzes the formation of N(7)-methylguanine at position 46 (m7G46) in tRNA.
  Evidence for the pathway: by sequence model

Pathway: N(7)-methylguanine-tRNA biosynthesis (trna modification) in Burkholderia ambifaria (strain ATCC BAA-244 / DSM 16087 / CCUG 44356 / LMG 19182 / AMMD) (Burkholderia cepacia (strain AMMD)).
